Ras GTPase-activating protein-binding protein 1 (gene G3BP1, UniProt Q13283, HMDBP08726, locus 5q33.1); also called ATP-dependent DNA helicase VIII, G3BP-1, GAP SH3 domain-binding protein 1, hDH VIII

Organism: Homo sapiens
EC: 3.6.4.12, 3.6.4.13
Location: Cell membrane; Nucleus; Cytoplasm; Cytoplasm; cytosol
General function: Involved in nucleotide binding
Specific function: May be a regulated effector of stress granule assembly. Phosphorylation-dependent sequence-specific endoribonuclease in vitro. Cleaves exclusively between cytosine and adenine and cleaves MYC mRNA preferentially at the 3'-UTR. ATP- and magnesium-dependent helicase. Unwinds preferentially partial DNA and RNA duplexes having a 17 bp annealed portion and either a hanging 3' tail or hanging tails at both 5'- and 3'-ends. Unwinds DNA/DNA, RNA/DNA, and RNA/RNA substrates with comparable efficiency. Acts unidirectionally by moving in the 5' to 3' direction along the bound single-stranded DNA.
Domains: RRM_1 (PF00076), NTF2 (PF02136)

Associated metabolites:
Magnesium; Phenylephrine; Adenosine triphosphate; Water; ADP; Phosphate

Gene Ontology:
Biological process: nucleic acid phosphodiester bond hydrolysis; Ras protein signal transduction; transport
Cellular component: cytoplasm; cytosol; plasma membrane; nucleus
Component: intracellular; cell part
Function: binding; nucleotide binding; nucleic acid binding
Molecular function: ATP-dependent RNA helicase activity; DNA binding; RNA binding; ATP binding; ATP-dependent DNA helicase activity; endonuclease activity
Process: establishment of localization; transport

References:
PMID 15489334, PMID 19608861, PMID 18669648, PMID 19690332, PMID 18691976, PMID 19369195, PMID 15302935, PMID 17081983, PMID 17924679, PMID 18187866, PMID 19413330, PMID 17487921, PMID 18220336, PMID 17287340, PMID 17693683, PMID 16094384, PMID 18318008, PMID 16565220, PMID 15782174, PMID 8649363, PMID 9889278, PMID 11604510, PMID 11439350, PMID 12642610